Curated model of A. baumannii ATCC 19606 (BioModels MODEL2406250008): genome-scale metabolic model of Acinetobacter baumannii ATCC 19606 = CIP 70.34 = JCM 6841
This is the curated model of A. baumanniiATCC 19606 published by Leonidou et al., 2023.

The model has 1270 reactions, 1180 metabolites and 897 genes. Metabolites by compartment: cytoplasm 1053, extracellular 127.

Subsystems (reactions, genes):
- Metabolic pathways: 509, 482
- Biosynthesis of secondary metabolites: 180, 231
- Microbial metabolism in diverse environments: 179, 198
- Exchange: 125, 2
- Biosynthesis of amino acids: 86, 99
- Purine metabolism: 61, 52
- Carbon metabolism: 55, 91
- Reactions with no subsystem: 54, 75
- Arginine and proline metabolism: 44, 42
- Transport: 43, 15
- Pyrimidine metabolism: 38, 25
- Degradation of aromatic compounds: 32, 23
- Pyruvate metabolism: 28, 40
- Alanine, aspartate and glutamate metabolism: 26, 29
- Cysteine and methionine metabolism: 26, 23
- Folate biosynthesis: 25, 21
- Glycerophospholipid metabolism: 25, 30
- Porphyrin and chlorophyll metabolism: 24, 18
- Glycine, serine and threonine metabolism: 24, 31
- Phenylalanine, tyrosine and tryptophan biosynthesis: 24, 23
- Butanoate metabolism: 23, 50
- 2-Oxocarboxylic acid metabolism: 23, 25
- Pyrimidine metabolism; rn01100 Metabolic pathways: 22, 15
- Purine metabolism; rn01100 Metabolic pathways: 22, 18
- Valine, leucine and isoleucine degradation: 22, 39
- Fatty acid metabolism: 22, 35
- Aminoacyl-tRNA biosynthesis: 22, 26
- Glycolysis / Gluconeogenesis: 21, 30
- Amino sugar and nucleotide sugar metabolism: 20, 20
- Nicotinate and nicotinamide metabolism: 19, 23
- One carbon pool by folate: 19, 13
- Metabolism of xenobiotics by cytochrome P450: 19, 9
- Glyoxylate and dicarboxylate metabolism: 18, 20
- Propanoate metabolism: 18, 49
- Phenylalanine metabolism: 18, 38
- Carbon fixation pathways in prokaryotes: 17, 40
- Tyrosine metabolism: 17, 32
- Ubiquinone and other terpenoid-quinone biosynthesis: 17, 28
- Pentose phosphate pathway: 17, 17
- Vitamin B6 metabolism: 16, 9
- Tryptophan metabolism: 16, 35
- Histidine metabolism: 15, 21
- Nicotinate and nicotinamide metabolism; rn01100 Metabolic pathways: 14, 18
- Sulfur metabolism: 14, 17
- Methane metabolism: 14, 17
- Lysine biosynthesis: 14, 16
- Peptidoglycan biosynthesis: 14, 13
- Benzoate degradation: 14, 38
- Phenylalanine, tyrosine and tryptophan biosynthesis; rn01100 Metabolic pathways; rn01110 Biosynthesis of secondary metabolites; rn01230 Biosynthesis of amino acids: 14, 16
- Lipopolysaccharide biosynthesis: 14, 13
- Folate biosynthesis; rn01100 Metabolic pathways: 14, 16
- Pantothenate and CoA biosynthesis: 13, 11
- Fatty acid biosynthesis: 13, 11
- Valine, leucine and isoleucine biosynthesis: 13, 14
- Fluorobenzoate degradation: 13, 7
- Fatty acid degradation: 12, 31
- Pentose and glucuronate interconversions: 12, 15
- Thiamine metabolism: 12, 11
- Chlorocyclohexane and chlorobenzene degradation: 12, 3
- Nitrogen metabolism: 11, 14
- Carbon fixation in photosynthetic organisms: 11, 14
- Lipopolysaccharide biosynthesis; rn01100 Metabolic pathways: 11, 11
- Porphyrin and chlorophyll metabolism; rn01100 Metabolic pathways; rn01110 Biosynthesis of secondary metabolites: 10, 9
- Riboflavin metabolism: 10, 8
- Arginine and proline metabolism; rn01100 Metabolic pathways: 10, 12
- beta-Alanine metabolism: 10, 27
- Thiamine metabolism; rn01100 Metabolic pathways: 10, 9
- Benzoate degradation; rn01100 Metabolic pathways; rn01120 Microbial metabolism in diverse environments; rn01220 Degradation of aromatic compounds: 10, 14
- Biotin metabolism: 10, 8
- Citrate cycle (TCA cycle): 9, 14
- Riboflavin metabolism; rn01100 Metabolic pathways: 9, 7
- Glycerolipid metabolism: 9, 12
- Fructose and mannose metabolism: 9, 17
- Biotin metabolism; rn01100 Metabolic pathways: 9, 7
- Purine metabolism; rn01100 Metabolic pathways; rn01110 Biosynthesis of secondary metabolites: 9, 12
- Fatty acid biosynthesis; rn01100 Metabolic pathways; rn01212 Fatty acid metabolism: 9, 4
- Terpenoid backbone biosynthesis: 9, 8
- Ubiquinone and other terpenoid-quinone biosynthesis; rn01110 Biosynthesis of secondary metabolites: 9, 22
- Xylene degradation: 9, 4
- Xylene degradation; rn01100 Metabolic pathways; rn01120 Microbial metabolism in diverse environments; rn01220 Degradation of aromatic compounds: 9, 4
- Histidine metabolism; rn01100 Metabolic pathways; rn01110 Biosynthesis of secondary metabolites; rn01230 Biosynthesis of amino acids: 8, 8
- Oxidative phosphorylation: 8, 39
- Chlorocyclohexane and chlorobenzene degradation; rn01120 Microbial metabolism in diverse environments: 8, 3
- Vitamin B6 metabolism; rn01100 Metabolic pathways: 7, 6
- D-Glutamine and D-glutamate metabolism: 7, 10
- Glutathione metabolism: 7, 8
- Ascorbate and aldarate metabolism: 7, 12
- Starch and sucrose metabolism: 7, 7
- Cysteine and methionine metabolism; rn01100 Metabolic pathways: 7, 9
- Phosphonate and phosphinate metabolism: 6, 16
- Lysine degradation: 6, 24
- Purine metabolism; rn01100 Metabolic pathways; rn01120 Microbial metabolism in diverse environments: 6, 8
- One carbon pool by folate; rn00790 Folate biosynthesis; rn01100 Metabolic pathways: 6, 1
- Streptomycin biosynthesis: 6, 2
- Terpenoid backbone biosynthesis; rn01100 Metabolic pathways; rn01110 Biosynthesis of secondary metabolites: 6, 5
- Porphyrin and chlorophyll metabolism; rn01100 Metabolic pathways: 6, 4
- BIOMASS: 6, 0
- Pantothenate and CoA biosynthesis; rn01100 Metabolic pathways: 5, 4
- Taurine and hypotaurine metabolism: 5, 6
- TCA cycle: 5, 6
- Cyanoamino acid metabolism: 5, 5
- Glutathione metabolism; rn01100 Metabolic pathways: 5, 6
- Glycerophospholipid metabolism; rn01100 Metabolic pathways: 5, 8
- Tryptophan metabolism; rn01100 Metabolic pathways: 5, 6
- Ubiquinone and other terpenoid-quinone biosynthesis; rn01100 Metabolic pathways; rn01110 Biosynthesis of secondary metabolites: 5, 3
- Selenocompound metabolism: 5, 5
- Selenoamino acid metabolism: 5, 6
- Toluene degradation: 5, 3
- Arginine and proline metabolism; rn01100 Metabolic pathways; rn01110 Biosynthesis of secondary metabolites; rn01210 2-Oxocarboxylic acid metabolism; rn01230 Biosynthesis of amino acids: 4, 5
- Inositol phosphate metabolism: 4, 3
- Aminobenzoate degradation: 4, 17
- Metabolic pathways ///: 4, 6
- Histidine metabolism; rn01100 Metabolic pathways: 4, 4
- Styrene degradation: 4, 5
- Polyketide sugar unit biosynthesis: 4, 0
- Phenylalanine metabolism; rn01120 Microbial metabolism in diverse environments: 4, 7
- Valine, leucine and isoleucine degradation; rn01100 Metabolic pathways: 4, 21
- Ubiquinone biosynthesis: 4, 2
- Fluorobenzoate degradation; rn01100 Metabolic pathways; rn01120 Microbial metabolism in diverse environments: 4, 6
- Fluorobenzoate degradation; rn01120 Microbial metabolism in diverse environments: 4, 6
- Fluorobenzoate degradation; rn01100 Metabolic pathways; rn01120 Microbial metabolism in diverse environments; rn01220 Degradation of aromatic compounds: 4, 4
- Biomass: 4, 0
- Cysteine and methionine metabolism; rn01100 Metabolic pathways; rn01110 Biosynthesis of secondary metabolites; rn01230 Biosynthesis of amino acids: 3, 3
- Galactose metabolism: 3, 6
- Alanine, aspartate and glutamate metabolism; rn01100 Metabolic pathways: 3, 2
- Synthesis and degradation of ketone bodies: 3, 5
- Amino sugar and nucleotide sugar metabolism; rn01100 Metabolic pathways: 3, 4
- Sulfur metabolism; rn01100 Metabolic pathways; rn01120 Microbial metabolism in diverse environments: 3, 4
- Glycine, serine and threonine metabolism; rn00680 Methane metabolism; rn01100 Metabolic pathways; rn01120 Microbial metabolism in diverse environments; rn01200 Carbon metabolism; rn01230 Biosynthesis of amino acids: 3, 4
- Isoquinoline alkaloid biosynthesis: 3, 8
- Aminobenzoate degradation; rn01120 Microbial metabolism in diverse environments: 3, 3
- Fructose and mannose metabolism; rn00520 Amino sugar and nucleotide sugar metabolism; rn01100 Metabolic pathways; rn01110 Biosynthesis of secondary metabolites: 3, 2
- Valine, leucine and isoleucine degradation; rn01100 Metabolic pathways; rn01110 Biosynthesis of secondary metabolites: 3, 17
- Glucosinolate biosynthesis: 3, 1
- Arginine and proline metabolism; rn01100 Metabolic pathways; rn01110 Biosynthesis of secondary metabolites; rn01230 Biosynthesis of amino acids: 3, 3
- Glyoxylate and dicarboxylate metabolism; rn01100 Metabolic pathways: 3, 2
- Biosynthesis of siderophore group nonribosomal peptides: 3, 4
- Ascorbate and aldarate metabolism; rn01100 Metabolic pathways: 3, 6
- Streptomycin biosynthesis; rn00523 Polyketide sugar unit biosynthesis; rn01100 Metabolic pathways; rn01110 Biosynthesis of secondary metabolites: 3, 0
- Glycine, serine and threonine metabolism; rn01100 Metabolic pathways: 3, 4
- Toluene degradation; rn01120 Microbial metabolism in diverse environments: 3, 2
- Aminosugars metabolism: 3, 2
- Chlorocyclohexane and chlorobenzene degradation; rn01100 Metabolic pathways; rn01120 Microbial metabolism in diverse environments: 3, 2
- Biosynthesis of steroids: 3, 1
- Nitrotoluene degradation: 3, 1
- Nitrotoluene degradation; rn01120 Microbial metabolism in diverse environments: 3, 1
- TRP transport: 3, 12
- c15:0): 3, 32
- Exchange and demand reactions: 3, 0
- Fatty acid degradationm: 3, 7
- Atrazine degradation: 2, 5
- Pyruvate metabolism; rn00710 Carbon fixation in photosynthetic organisms; rn01100 Metabolic pathways; rn01120 Microbial metabolism in diverse environments; rn01200 Carbon metabolism: 2, 2
- Pyruvate metabolism ///: 2, 3
- Taurine and hypotaurine metabolism; rn00620 Pyruvate metabolism; rn00680 Methane metabolism; rn00720 Carbon fixation pathways in prokaryotes; rn01100 Metabolic pathways; rn01120 Microbial metabolism in diverse environments; rn01200 Carbon metabolism: 2, 2
- D-Glutamine and D-glutamate metabolism; rn01100 Metabolic pathways: 2, 4
- GLY transport: 2, 11
- D-Alanine metabolism: 2, 3
- FUM transport: 2, 1
- SUCC transport: 2, 1
- MAL transport: 2, 5
- Glycolysis / Gluconeogenesis; rn00020 Citrate cycle (TCA cycle); rn00620 Pyruvate metabolism; rn01100 Metabolic pathways; rn01110 Biosynthesis of secondary metabolites; rn01120 Microbial metabolism in diverse environments: 2, 1
- Lysine biosynthesis; rn01100 Metabolic pathways; rn01110 Biosynthesis of secondary metabolites; rn01120 Microbial metabolism in diverse environments; rn01230 Biosynthesis of amino acids: 2, 2
- Glycine, serine and threonine metabolism; rn00270 Cysteine and methionine metabolism; rn00300 Lysine biosynthesis; rn01100 Metabolic pathways; rn01110 Biosynthesis of secondary metabolites; rn01120 Microbial metabolism in diverse environments; rn01210 2-Oxocarboxylic acid metabolism; rn01230 Biosynthesis of amino acids: 2, 2
- ASN transport: 2, 3
- beta-Alanine metabolism; rn00770 Pantothenate and CoA biosynthesis; rn01100 Metabolic pathways; rn01110 Biosynthesis of secondary metabolites: 2, 2
- Purine metabolism; rn00920 Sulfur metabolism; rn01100 Metabolic pathways; rn01120 Microbial metabolism in diverse environments: 2, 2
- Pyrimidine metabolism; rn00250 Alanine, aspartate and glutamate metabolism; rn01100 Metabolic pathways: 2, 3
- Cysteine and methionine metabolism; rn00920 Sulfur metabolism; rn01100 Metabolic pathways; rn01120 Microbial metabolism in diverse environments; rn01200 Carbon metabolism; rn01230 Biosynthesis of amino acids: 2, 4
- Amino sugar and nucleotide sugar metabolism; rn00550 Peptidoglycan biosynthesis; rn01100 Metabolic pathways: 2, 2
- Phenylalanine, tyrosine and tryptophan biosynthesis; rn01100 Metabolic pathways; rn01110 Biosynthesis of secondary metabolites: 2, 3
- Phenylalanine metabolism ///: 2, 5
- Glycolysis / Gluconeogenesis; rn00620 Pyruvate metabolism; rn01100 Metabolic pathways; rn01110 Biosynthesis of secondary metabolites; rn01120 Microbial metabolism in diverse environments: 2, 5
- Pyruvate metabolism; rn01120 Microbial metabolism in diverse environments: 2, 2
- Alanine, aspartate and glutamate metabolism; rn00330 Arginine and proline metabolism; rn01100 Metabolic pathways: 2, 1
- Alanine, aspartate and glutamate metabolism; rn00350 Tyrosine metabolism; rn00650 Butanoate metabolism; rn01100 Metabolic pathways; rn01120 Microbial metabolism in diverse environments: 2, 3
- Novobiocin biosynthesis: 2, 4
- Phosphonate and phosphinate metabolism; rn01100 Metabolic pathways; rn01120 Microbial metabolism in diverse environments: 2, 2
- Glycolysis / Gluconeogenesis; rn01100 Metabolic pathways; rn01110 Biosynthesis of secondary metabolites; rn01120 Microbial metabolism in diverse environments: 2, 5
- Nitrogen metabolism; rn01120 Microbial metabolism in diverse environments: 2, 2
- Cysteine and methionine metabolism; rn01100 Metabolic pathways ///: 2, 2
- Propanoate metabolism; rn01100 Metabolic pathways: 2, 3
- Pentose phosphate pathway; rn00710 Carbon fixation in photosynthetic organisms; rn01100 Metabolic pathways; rn01110 Biosynthesis of secondary metabolites; rn01120 Microbial metabolism in diverse environments; rn01200 Carbon metabolism; rn01230 Biosynthesis of amino acids: 2, 4
- Glycolysis / Gluconeogenesis; rn00710 Carbon fixation in photosynthetic organisms; rn01100 Metabolic pathways; rn01110 Biosynthesis of secondary metabolites; rn01120 Microbial metabolism in diverse environments; rn01200 Carbon metabolism; rn01230 Biosynthesis of amino acids: 2, 3
- Purine metabolism; rn00250 Alanine, aspartate and glutamate metabolism; rn01100 Metabolic pathways: 2, 2
- Alanine, aspartate and glutamate metabolism; rn00330 Arginine and proline metabolism; rn01100 Metabolic pathways; rn01110 Biosynthesis of secondary metabolites; rn01230 Biosynthesis of amino acids: 2, 2
- Valine, leucine and isoleucine degradation; rn00290 Valine, leucine and isoleucine biosynthesis; rn00966 Glucosinolate biosynthesis; rn01100 Metabolic pathways; rn01110 Biosynthesis of secondary metabolites; rn01210 2-Oxocarboxylic acid metabolism; rn01230 Biosynthesis of amino acids: 2, 1
- One carbon pool by folate; rn00720 Carbon fixation pathways in prokaryotes; rn01100 Metabolic pathways; rn01120 Microbial metabolism in diverse environments; rn01200 Carbon metabolism: 2, 1
- Pantothenate and CoA biosynthesis; rn01100 Metabolic pathways; rn01110 Biosynthesis of secondary metabolites: 2, 1
- Tyrosine metabolism; rn00643 Styrene degradation; rn01100 Metabolic pathways; rn01120 Microbial metabolism in diverse environments: 2, 2
- Glycine, serine and threonine metabolism; rn01100 Metabolic pathways; rn01120 Microbial metabolism in diverse environments; rn01230 Biosynthesis of amino acids: 2, 3
- Biosynthesis of siderophore group nonribosomal peptides; rn01110 Biosynthesis of secondary metabolites: 2, 3
- Valine, leucine and isoleucine biosynthesis; rn01100 Metabolic pathways; rn01110 Biosynthesis of secondary metabolites; rn01210 2-Oxocarboxylic acid metabolism: 2, 1
- Vitamin B6 metabolism; rn01100 Metabolic pathways; rn01120 Microbial metabolism in diverse environments: 2, 1
- Glycine, serine and threonine metabolism; rn00270 Cysteine and methionine metabolism; rn00300 Lysine biosynthesis; rn01100 Metabolic pathways; rn01110 Biosynthesis of secondary metabolites; rn01120 Microbial metabolism in diverse environments; rn01230 Biosynthesis of amino acids: 2, 2
- Pentose phosphate pathway; rn01100 Metabolic pathways; rn01110 Biosynthesis of secondary metabolites; rn01120 Microbial metabolism in diverse environments; rn01200 Carbon metabolism; rn01230 Biosynthesis of amino acids: 2, 4
- Lysine degradation; rn01100 Metabolic pathways: 2, 2
- Pentose phosphate pathway; rn01100 Metabolic pathways; rn01120 Microbial metabolism in diverse environments; rn01200 Carbon metabolism: 2, 2
- Penicillin and cephalosporin biosynthesis: 2, 3
- Penicillin and cephalosporin biosynthesis; rn01110 Biosynthesis of secondary metabolites: 2, 3
- Biosynthesis of unsaturated fatty acids: 2, 3
- Glycerolipid metabolism; rn00564 Glycerophospholipid metabolism; rn01100 Metabolic pathways: 2, 2
- One carbon pool by folate; rn01100 Metabolic pathways: 2, 3
- Tyrosine metabolism; rn01120 Microbial metabolism in diverse environments; rn01220 Degradation of aromatic compounds: 2, 2
- Starch and sucrose metabolism; rn01100 Metabolic pathways: 2, 2
- D-Glutamine and D-glutamate metabolism; rn00550 Peptidoglycan biosynthesis; rn01100 Metabolic pathways: 2, 2
- Lysine biosynthesis; rn00550 Peptidoglycan biosynthesis: 2, 2
- Carbapenem biosynthesis: 2, 1
- Aminoacyl-tRNA biosynthesis; rn01100 Metabolic pathways: 2, 4
- Purine metabolism; rn00670 One carbon pool by folate; rn01100 Metabolic pathways; rn01110 Biosynthesis of secondary metabolites: 2, 3
- Valine, leucine and isoleucine biosynthesis; rn01100 Metabolic pathways; rn01110 Biosynthesis of secondary metabolites; rn01210 2-Oxocarboxylic acid metabolism; rn01230 Biosynthesis of amino acids: 2, 3
- TYR transport: 2, 2
- Sphingolipid metabolism: 2, 4
- Caprolactam degradation: 2, 6
- Toluene degradation; rn01120 Microbial metabolism in diverse environments; rn01220 Degradation of aromatic compounds: 2, 2
- Terpenoid backbone biosynthesis; rn01110 Biosynthesis of secondary metabolites: 2, 2
- Phenylalanine metabolism; rn01120 Microbial metabolism in diverse environments; rn01220 Degradation of aromatic compounds: 2, 1
- Ether lipid metabolism: 2, 1
- Ether lipid metabolism; rn01100 Metabolic pathways: 2, 1
- Lipoic acid metabolism: 2, 3
- Lipoic acid metabolism; rn01100 Metabolic pathways: 2, 3
- GLU transport: 2, 2
- ILE transport: 2, 4
- VAL transport: 2, 4
- c10:0): 2, 32
- c12:0): 2, 32
- Fatty acid biosynthesis (pentadecanoic acid: 2, 8
- Fatty acid biosynthesis (pentadecanoic acid; c15:0): 2, 8
- c16:0): 2, 32
- c16:1): 2, 32
- c17:0): 2, 32
- c17:1): 2, 32
- c18:0): 2, 32
- c18:1): 2, 32
- Pyrimidine metabolism (De novo): 2, 1
- Urea cycle and metabolism of amino groups: 2, 2
- PRO transport: 2, 2
- GLUC transport: 2, 4
- XYL transport: 2, 2
- ABC Transport: 2, 3
- Peptide hydrolase: 2, 1
- BUT Transport: 2, 1
- Crotonate fermentation: 2, 2
- Arginine and proline metabolism; rn00791 Atrazine degradation; rn01100 Metabolic pathways; rn01120 Microbial metabolism in diverse environments: 1, 2
- Glycolysis / Gluconeogenesis; rn00020 Citrate cycle (TCA cycle); rn00620 Pyruvate metabolism; rn01110 Biosynthesis of secondary metabolites; rn01120 Microbial metabolism in diverse environments: 1, 2
- Alanine, aspartate and glutamate metabolism; rn00910 Nitrogen metabolism; rn01100 Metabolic pathways; rn01110 Biosynthesis of secondary metabolites; rn01120 Microbial metabolism in diverse environments: 1, 2
- Alanine, aspartate and glutamate metabolism; rn00910 Nitrogen metabolism; rn01100 Metabolic pathways; rn01110 Biosynthesis of secondary metabolites; rn01120 Microbial metabolism in diverse environments; rn01230 Biosynthesis of amino acids: 1, 2
- Glutathione metabolism ///: 1, 2
- Purine metabolism; rn00330 Arginine and proline metabolism; rn00791 Atrazine degradation; rn01100 Metabolic pathways; rn01120 Microbial metabolism in diverse environments: 1, 3
- Cysteine and methionine metabolism; rn01100 Metabolic pathways; rn01230 Biosynthesis of amino acids: 1, 2
- Pyruvate metabolism; rn01100 Metabolic pathways: 1, 1
- Pyruvate metabolism; rn00680 Methane metabolism; rn00720 Carbon fixation pathways in prokaryotes; rn01100 Metabolic pathways; rn01120 Microbial metabolism in diverse environments; rn01200 Carbon metabolism: 1, 1
- Glycine, serine and threonine metabolism; rn01100 Metabolic pathways; rn01110 Biosynthesis of secondary metabolites; rn01200 Carbon metabolism; rn01230 Biosynthesis of amino acids: 1, 4
- Glycolysis / Gluconeogenesis; rn00680 Methane metabolism; rn00720 Carbon fixation pathways in prokaryotes; rn01100 Metabolic pathways; rn01110 Biosynthesis of secondary metabolites; rn01120 Microbial metabolism in diverse environments; rn01200 Carbon metabolism: 1, 3
- Alanine, aspartate and glutamate metabolism; rn00330 Arginine and proline metabolism; rn00430 Taurine and hypotaurine metabolism; rn00471 D-Glutamine and D-glutamate metabolism; rn00910 Nitrogen metabolism; rn01100 Metabolic pathways: 1, 2
- Alanine, aspartate and glutamate metabolism; rn00330 Arginine and proline metabolism; rn00471 D-Glutamine and D-glutamate metabolism; rn00910 Nitrogen metabolism; rn01100 Metabolic pathways: 1, 2
- Alanine, aspartate and glutamate metabolism; rn00330 Arginine and proline metabolism; rn00630 Glyoxylate and dicarboxylate metabolism; rn00910 Nitrogen metabolism; rn01100 Metabolic pathways; rn01120 Microbial metabolism in diverse environments; rn01230 Biosynthesis of amino acids: 1, 2
- Alanine, aspartate and glutamate metabolism; rn00330 Arginine and proline metabolism; rn00471 D-Glutamine and D-glutamate metabolism; rn01100 Metabolic pathways: 1, 2
- Alanine, aspartate and glutamate metabolism; rn00710 Carbon fixation in photosynthetic organisms; rn01100 Metabolic pathways; rn01120 Microbial metabolism in diverse environments; rn01200 Carbon metabolism; rn01210 2-Oxocarboxylic acid metabolism; rn01230 Biosynthesis of amino acids: 1, 1
- Glutathione metabolism; rn00720 Carbon fixation pathways in prokaryotes; rn01100 Metabolic pathways; rn01120 Microbial metabolism in diverse environments; rn01200 Carbon metabolism; rn01210 2-Oxocarboxylic acid metabolism; rn01230 Biosynthesis of amino acids: 1, 2
- Pentose and glucuronate interconversions; rn00053 Ascorbate and aldarate metabolism; rn00500 Starch and sucrose metabolism; rn00520 Amino sugar and nucleotide sugar metabolism; rn01100 Metabolic pathways; rn01110 Biosynthesis of secondary metabolites: 1, 1
- Pentose and glucuronate interconversions; rn00052 Galactose metabolism; rn00500 Starch and sucrose metabolism; rn00520 Amino sugar and nucleotide sugar metabolism; rn01100 Metabolic pathways; rn01110 Biosynthesis of secondary metabolites: 1, 1
- Phosphonate and phosphinate metabolism; rn01120 Microbial metabolism in diverse environments: 1, 1
- Citrate cycle (TCA cycle); rn00620 Pyruvate metabolism; rn00630 Glyoxylate and dicarboxylate metabolism; rn00680 Methane metabolism; rn00710 Carbon fixation in photosynthetic organisms; rn00720 Carbon fixation pathways in prokaryotes; rn01100 Metabolic pathways; rn01110 Biosynthesis of secondary metabolites; rn01120 Microbial metabolism in diverse environments; rn01200 Carbon metabolism: 1, 1
- Citrate cycle (TCA cycle); rn00720 Carbon fixation pathways in prokaryotes; rn01100 Metabolic pathways; rn01110 Biosynthesis of secondary metabolites; rn01120 Microbial metabolism in diverse environments; rn01200 Carbon metabolism: 1, 2
- Alanine, aspartate and glutamate metabolism; rn00710 Carbon fixation in photosynthetic organisms; rn01100 Metabolic pathways; rn01110 Biosynthesis of secondary metabolites; rn01120 Microbial metabolism in diverse environments; rn01200 Carbon metabolism; rn01210 2-Oxocarboxylic acid metabolism; rn01230 Biosynthesis of amino acids: 1, 1
- D-Alanine metabolism; rn01100 Metabolic pathways: 1, 2
- Citrate cycle (TCA cycle); rn00640 Propanoate metabolism; rn00720 Carbon fixation pathways in prokaryotes; rn01100 Metabolic pathways; rn01110 Biosynthesis of secondary metabolites; rn01120 Microbial metabolism in diverse environments; rn01200 Carbon metabolism: 1, 2
- Synthesis and degradation of ketone bodies; rn00280 Valine, leucine and isoleucine degradation; rn00650 Butanoate metabolism: 1, 2
- Amino sugar and nucleotide sugar metabolism; rn01100 Metabolic pathways; rn01110 Biosynthesis of secondary metabolites: 1, 1
- Lysine degradation; rn01120 Microbial metabolism in diverse environments: 1, 2
- Pyruvate metabolism; rn00630 Glyoxylate and dicarboxylate metabolism; rn01100 Metabolic pathways; rn01120 Microbial metabolism in diverse environments; rn01200 Carbon metabolism: 1, 1